EC 2.4.1.172: salicyl-alcohol beta-D-glucosyltransferase

Reaction catalysed:
- salicyl alcohol + UDP-alpha-D-glucose = salicin + UDP + H(+)
Class: Transferases (EC 2.-.-.-) > Glycosyltransferases (EC 2.4.-.-) > Hexosyltransferases (EC 2.4.1.-)
Rhea reactions: salicyl alcohol + UDP-alpha-D-glucose = salicin + UDP + H(+) (RHEA:11512)
